# nuclear pore complex protein Nup188
KEGG ortholog K14311
Symbol: NUP188

[Pathways]
* Nucleocytoplasmic transport (map03013)
* Amyotrophic lateral sclerosis (map05014)

[Diseases]
* Sandestig-Stefanova syndrome (H02821)

[Functional classification]
* KEGG Orthology (KO) > Brite Hierarchies > Protein families: genetic information processing > Messenger RNA biogenesis
* Messenger RNA biogenesis > Eukaryotic type > mRNA surveillance and transport factors > Transport factors > Nuclear pore complex

[Genes in model organisms]
* Homo sapiens (human): NUP188
* Mus musculus (house mouse): Nup188
* Drosophila melanogaster (fruit fly): Nup188
* Saccharomyces cerevisiae (budding yeast): NUP188
* Arabidopsis thaliana (thale cress): AT4G38760
* Rattus norvegicus (rat): Nup188
* Danio rerio (zebrafish): nup188
* Schizosaccharomyces pombe (fission yeast): nup184
* Oryza sativa japonica (Japanese rice): 9269589

[Cross-references]
* GO: 0017056
* TC: 1.I.1.1

[References]
* Theerthagiri G et al. The nucleoporin Nup188 controls passage of membrane proteins across the nuclear pore complex. J Cell Biol 189:1129-42 (2010) doi:10.1083/jcb.200912045
* Whalen WA et al. Regulation of mRNA export by nutritional status in fission yeast. Genetics 152:827-38 (1999)
